A KEGG ortholog group

## Reactions catalysed
* 2,5-Diamino-6-(5-phospho-D-ribosylamino)pyrimidin-4(3H)-one <=> Dihydroneopterin phosphate + H2O (R11072)

## Pathways
* Folate biosynthesis (map00790)
* Metabolic pathways (map01100)
* Biosynthesis of cofactors (map01240)

## Modules
* Tetrahydrofolate biosynthesis, mediated by ribA and trpF, GTP => THF (M00840)

## Functional classification
* Enzymes > 4. Lyases > 4.2  Carbon-oxygen lyases > 4.2.1  Hydro-lyases > 4.2.1.160  this ortholog

Name of this ortholog: 2,5-diamino-6-(5-phospho-D-ribosylamino)pyrimidin-4(3H)-one isomerase/dehydratase
KEGG ortholog K22100
Symbol: trpF
EC: 4.2.1.160

## References
* Adams NE et al. Promiscuous and adaptable enzymes fill "holes" in the tetrahydrofolate pathway in Chlamydia species. MBio 5:e01378-14 (2014) doi:10.1128/mBio.01378-14
